MNXR206097: reaction in the MetaNetX namespace

Reaction: PMF [side 1] + Morphine-6-glucuronide [side 1] = PMF [side 2] + Morphine-6-glucuronide [side 2]
Mass and charge balanced. Transport between compartments.

The same reaction in each source database:
- VMH MRPHN_6GLCt2: h [extracellular] + Morphine 6-Glucuronide [extracellular] => h [cytosol] + Morphine 6-Glucuronide [cytosol]
- VMH MRPHN_6GLCt2pp: h [periplasm] + Morphine 6-Glucuronide [periplasm] => h [cytosol] + Morphine 6-Glucuronide [cytosol]
